Regulon: IscR regulon
Species: Shewanella piezotolerans WP3
Database: RegPrecise 3
Biological process: Iron-sulfur cluster biogenesis
Effector: Iron-sulfur cluster redox state
Regulator family: Rrf2
Regulator locus tag: swp_1693
Regulog: IscR - Shewanellaceae
Regulator type: Transcription factor
Regulation mode: repressor
Size: 11 genes in 5 operons
Method: comparative genomics reconstruction; positions are relative to the first gene's start codon

Regulated operons:
Operon erpA
  Site: TTACTTGAACAAAACGGTCAGGTAT at -64 (score 5.4)
  erpA (swp_3849): ErpA, essential respiratory protein A / probable iron binding protein from the HesB_IscA_SufA family
Operon iscR-iscS-iscU-iscA-hscB-hscA-fdx
  Sites: ATACTTGACCAAACCACTAGGTTAA at -90 (score 5.2); ATACTTGACTAAATTACTCAGGTAT at -65 (score 6.5)
  iscR (swp_1693): Iron-sulfur cluster regulator IscR
  iscS (swp_1694): Cysteine desulfurase (EC 2.8.1.7), IscS subfamily
  iscU (swp_1695): Iron-sulfur cluster assembly scaffold protein IscU
  iscA (swp_1697): Iron binding protein IscA for iron-sulfur cluster assembly
  hscB (swp_1698): Chaperone protein HscB
  hscA (swp_1699): Chaperone protein HscA
  fdx (swp_1700): ferredoxin, 2Fe-2S type, ISC system
Operon nfuA
  Site: AATTCTTACTAAAACACTCAGGTTT at -48 (score 4.5)
  nfuA (swp_4841): NfuA Fe-S protein maturation
Operon dnrN
  Site: TTACCCGAGCATTTTACTCAACTAA at -88 (score 5.5)
  dnrN (swp_0412): Nitric oxide-dependent regulator DnrN or NorA
Operon ygbA
  Site: ATAACCCAGTGGCTTACTAAGGTAT at -28 (score 4.8)
  ygbA (swp_2171): hypothetical protein involved in nitrosative stress
